Text mining of the figure suggests these Homo sapiens genes: TG, APOE, APOD, PON1, LCAT, PLTP, HDL3, CETP

Caption: Simplified diagram of the lipid metabolism canonical pathway. Maturation of HDL and free cholesterol (FC) esterification are catalyzed by LCAT. Apo A-I and Apo E activate LCAT, and PON-I, which is also activated by Apo A–I, avoiding LCAT inactivation. Apo D binds to LCAT to improve its esterification activity. Finally, cholesterol is transported to the liver for its elimination by fecal excretion.
Paper: Phytosterols and Omega 3 Supplementation Exert Novel Regulatory Effects on Metabolic and Inflammatory Pathways: A Proteomic Study. Carmen Lambert, et al. Nutrients. 2017 Jun;9(6):599. PMC5490578, F7
Pathway figure: Simplified diagram of the lipid metabolism canonical pathway
